MNXR180739: 1-octadec-9-enoyl-sn-glycerol 3-phosphateO-acyltransferase ((9Z)-C18:1) (ACP substrate)

Reaction: 1-octadec-9-enoyl-sn-glycerol 3-phosphate (MNXM145555) + Cis-octadec-9-enoyl-[acyl-carrier protein] ((9Z)-n-C18:1) (MNXM146128) = 1,2-di-(9Z)-octadecenoyl-sn-glycerol 3-phosphate (MNXM145676) + ACP (MNXM740696)
Not balanced or not checked.

The same reaction in each source database:
- ModelSEED rxn34855 (1-octadec-9-enoyl-sn-glycerol 3-phosphateO-acyltransferase ((9Z)-C18:1) (ACP substrate); R_AGPAT1819Z1819Zh): 1-octadec-9-enoyl-sn-glycerol 3-phosphate + cis-octadec-9-enoyl-[acyl-carrier protein] ((9Z)-n-C18:1) = ACP + 1,2-di-(9Z)-octadecenoyl-sn-glycerol 3-phosphate
